MNXR177515: trehalose synthetase

Reaction: ADP-alpha-D-glucose + aldehydo-D-glucose = alpha,alpha-trehalose + H(+) + ADP
Mass and charge balanced.
Compounds:
- ADP-alpha-D-glucose (MNXM1105977; chebi:57498), C16H23N5O15P2, charge -2, SMILES NC1=NC=NC2=C1N=CN2[C@@H]1O[C@H](COP(=O)([O-])OP(=O)([O-])O[C@H]2O[C@H](CO)[C@@H](O)[C@H](O)[C@H]2O)[C@@H](O)[C@H]1O
- aldehydo-D-glucose (MNXM1364062; chebi:42758), C6H12O6, charge 0, SMILES O=C[C@H](O)[C@@H](O)[C@H](O)[C@H](O)CO
- alpha,alpha-trehalose (MNXM1364185; chebi:16551), C12H22O11, charge 0, SMILES OC[C@H]1O[C@H](O[C@H]2O[C@H](CO)[C@@H](O)[C@H](O)[C@H]2O)[C@H](O)[C@@H](O)[C@@H]1O
- H(+) (MNXM1; mnx:PROTON), H, charge 1, SMILES [H+]
- ADP (MNXM40333; chebi:456216), C10H12N5O10P2, charge -3, SMILES NC1=NC=NC2=C1N=CN2[C@@H]1O[C@H](COP(=O)([O-])OP(=O)([O-])[O-])[C@@H](O)[C@H]1O
EC numbers: 2.4.1.245 (alpha,alpha-trehalose synthase)

The same reaction in each source database:
- ModelSEED rxn25697 (trehalose synthetase; ADP-glucose:D-glucose 1-alpha-D-glucosyltransferase; PhGT; RXN-9603.c; TreT; UDP-glucose:glucose 1-glucosyltransferase; alpha,alpha-trehalose synthase; trehalose synthase): ADPglucose + D-Glucose = ADP + TRHL
